EC 1.3.99.31: phytoene desaturase (lycopene-forming)

Other names: 4-step phytoene desaturase
Class: Oxidoreductases (EC 1.-.-.-) > Acting on the CH-CH group of donors (EC 1.3.-.-) > With other acceptors (EC 1.3.99.-)
Reaction catalysed:
- 15-cis-phytoene + 4 A = all-trans-lycopene + 4 AH2
Rhea reactions: 15-cis-phytoene + 4 A = all-trans-lycopene + 4 AH2 (RHEA:15585)
Comments:
- The enzyme is involved in carotenoid biosynthesis and catalyzes up to four desaturation steps (cf. EC 1.3.99.28, EC 1.3.99.29 and EC 1.3.99.30).
Cofactors recorded on its proteins: FAD (3)
Pathways recorded on its proteins:
- Carotenoid biosynthesis; lycopene biosynthesis (2)
- Carotenoid biosynthesis; astaxanthin biosynthesis (1)

Swiss-Prot proteins (3 in 3 organisms):
- Pantoea ananas (Erwinia uredovora): crtI (P21685)
- Paracoccus sp. (strain N81106 / MBIC 01143) (Agrobacterium aurantiacum): crtI (P54978)
- Pseudescherichia vulneris (Escherichia vulneris): crtI (P22871)
